Promising Future of Ferroptosis in Tumor Therapy
A Promising Future of Ferroptosis in Tumor Therapy. Hui Wang, et al. Front Cell Dev Biol. 2021;9:629150. PMC8219969, F1

The regulatory mechanisms of ferroptosis-related drugs or genes. Sorafenib, sulfasalazine, erastin/analogs and p53 inhibit SLC7A11 to trigger ferroptosis. GPX4 is directly inhibited by (1S, 3R)-RSL3, F2N56, FINO2, HSPAS. NADPH–FSP1–CoQ10 ferroptosis surveillance pathway acts in parallel to the GPX4 pathway. Low-density, lipoprotein, Nanoparticles can regulate GSH to induce ferroptosis. H2O2/Fe3O4-PLGA nanosystem can regulate Fenton reaction to induce ferroptosis.

Possible Homo sapiens genes, matched automatically to the figure's text: SLC3A2, SLC7A11, GPX4, ATF4, TFRC
